# ERBB3
Organism: Homo sapiens
Identifier: P21860
Protein name: Receptor tyrosine-protein kinase erbB-3

Regulation collected from pathway and interaction resources:
ERBB2 (Receptor tyrosine-protein kinase erbB-2) activates ERBB3 [BioGRID, Cellinker, HINT, HPRD, IntAct, Lit-BM-17, NetworKIN, PhosphoPoint, REACH, RLIMS-P, SIGNOR, SPIKE, SignaLink3, Sparser, Wang; PMID 15504738, 30898150, 10572067, 16843263, 17148612, 17426253, 19411071, 20227043, 21075308, 21203579, 21278786, 22733765, 23866081, 25315821, 25326665, 31862538, 34759323, 7592681, 8665853, 8816440, 10799311, 11173924, 7538656, 22806884, 23436906, 23680147, 23688700, 24557338, 25241761, 17570479, 19060928, 9130710, 17003495, 27531070, 29066975, 31752936, 12648465, 23912457, 17145710, 23331499]
NRG1 (Pro-neuregulin-1, membrane-bound isoform) activates ERBB3 [BEL-Large-Corpus, BioGRID, CellChatDB, CellPhoneDB, CellTalkDB, DIP, DLRP, Fantom5, Guide2Pharma, HINT, HPMR, HPRD, ICELLNET, IntAct, KEGG, Lit-BM-17, REACH, Ramilowski2015, SIGNOR, SPIKE, STRING, SignaLink3, Wang, cellsignal.com, connectomeDB2020, iTALK, scConnect; PMID 7592681, 7514177, 17697999, 10913256, 10970856, 11389077, 11555649, 30523157, 33961781, 34759323, 37398436, 9168115, 8702572, 9565587, 10214951, 16843264, 26148232, 7477375, 16189514, 23331499, 9275162]
EGFR (Epidermal growth factor receptor) activates ERBB3 [BioGRID, Cui2007, HINT, HPRD, IntAct, Li2012, Lit-BM-17, PhosphoPoint, SIGNOR, SPIKE, Wang, iPTMnet; PMID 10527633, 27756321, 10572067, 17148612, 21278786, 22439932, 23866081, 24189400, 25315821, 25468994, 31862538, 23436906, 35512704, 18803307, 7929151, 12648464, 17145710]
PA2G4 (Proliferation-associated protein 2G4) acts on ERBB3 [BioGRID, Cellinker, HINT, HPRD, Lit-BM-17, SPIKE; PMID 11325528, 11708806, 31362984, 10682683, 15583694, 19037095, 16189514]
FOS (Protein c-Fos) acts on ERBB3 [ACSN; PMID 11274345, 12738796, 16393692, 17439715, 18039929, 8545107]
GRB7 (Growth factor receptor-bound protein 7) acts on ERBB3 [BioGRID, Cellinker, DOMINO, HINT, HPRD, IntAct, Lit-BM-17, SPIKE; PMID 9516479, 11809769, 16273093, 22973453, 24189400, 16189514]
NRG2 (Pro-neuregulin-2, membrane-bound isoform) activates ERBB3 [CellChatDB, CellPhoneDB, CellTalkDB, Fantom5, Guide2Pharma, HINT, HPMR, HPRD, ICELLNET, KEGG, Ramilowski2015, SIGNOR, STRING, SignaLink3, Wang, cellsignal.com, connectomeDB2020, iTALK, scConnect; PMID 9168115, 15358134, 9168114, 917, 7514177, 23331499]
MAPK14 (Mitogen-activated protein kinase 14) activates ERBB3 [ACSN, Wang; PMID 11274345, 12738796, 15187187, 18039929]
RNF41 (E3 ubiquitin-protein ligase NRDP1) inhibits ERBB3 [BioGRID, HINT, HPRD, SIGNOR, Wang; PMID 17384230, 27353365, 11867753, 12411582]
CSK (Tyrosine-protein kinase CSK) acts on ERBB3 [ACSN, DOMINO, PhosphoPoint, SPIKE; PMID 18829532, 9819392, 16729043]
EREG (Proepiregulin) activates ERBB3 [CellCall, CellTalkDB, Fantom5, SIGNOR, STRING, iTALK; PMID 32196115, 16829981, 22891299]
HRG (Histidine-rich glycoprotein) activates ERBB3 [CellTalkDB, KEGG, REACH; PMID 10995872, 24036211, 26148232]
PTK6 (Protein-tyrosine kinase 6) acts on ERBB3 [BioGRID, DOMINO, HINT, HPRD, Lit-BM-17, PhosphoPoint, SPIKE; PMID 11114724, 16273093, 22973453]
ABL1 (Tyrosine-protein kinase ABL1) acts on ERBB3 [DOMINO, HINT, PhosphoPoint, SPIKE; PMID 16273093, 22973453]
ABL2 (Tyrosine-protein kinase ABL2) acts on ERBB3 [DOMINO, HINT, PhosphoPoint, SPIKE; PMID 16273093, 22973453]
AR (Androgen receptor) activates ERBB3 [SignaLink3; PMID 15542423, 23331499]
BTC (Probetacellulin) acts on ERBB3 [CellPhoneDB, CellTalkDB, DLRP, ICELLNET, Ramilowski2015, cellsignal.com, connectomeDB2020, iTALK; PMID 9312020, 30249613]
CBL (E3 ubiquitin-protein ligase CBL) inhibits ERBB3 [ACSN, Wang; PMID 10514377, 17635922]
CBLB (E3 ubiquitin-protein ligase CBL-B) inhibits ERBB3 [ACSN, Wang; PMID 10514377, 17635922]
CBLC (E3 ubiquitin-protein ligase CBL-C) inhibits ERBB3 [ACSN, Wang; PMID 10514377, 17635922]
FER (Tyrosine-protein kinase Fer) acts on ERBB3 [DOMINO, HINT, PhosphoPoint, SPIKE; PMID 16273093, 22973453]
HCK (Tyrosine-protein kinase HCK) acts on ERBB3 [DOMINO, HINT, PhosphoPoint, SPIKE; PMID 16273093, 22973453]
LRIG1 (Leucine-rich repeats and immunoglobulin-like domains protein 1) activates (majority of sources) or inhibits ERBB3 [SIGNOR, SignaLink3; PMID 16123311, 23331499]
PTK2 (Focal adhesion kinase 1) acts on ERBB3 [HPRD, PhosphoPoint, SPIKE; PMID 11807823, 16189514]
PTPN11 (Tyrosine-protein phosphatase non-receptor type 11) inhibits ERBB3 [HINT, Wang; PMID 22973453, 28065597]
RASA4 (Ras GTPase-activating protein 4) acts on ERBB3 [ACSN, HPRD, SPIKE; PMID 16488589, 16169070]
ROR1 (Inactive tyrosine-protein kinase transmembrane receptor ROR1) activates ERBB3 [REACH, RLIMS-P, SIGNOR, Sparser, iPTMnet; PMID 28114269, 22439932]
UBE2D1 (Ubiquitin-conjugating enzyme E2 D1) activates ERBB3 [ACSN, Wang; PMID 10514377, 17635922]
AREG (Amphiregulin) acts on ERBB3 [CellCall, CellTalkDB, EMBRACE, Fantom5, Ramilowski2015, STRING, connectomeDB2020, iTALK; PMID 8702723]
CADM1 (Cell adhesion molecule 1) acts on ERBB3 [Cellinker; PMID 19561085]
CADM4 (Cell adhesion molecule 4) acts on ERBB3 [Cellinker; PMID 23611113]
CDH1 (Cadherin-1) acts on ERBB3 [CellTalkDB, Fantom5, STRING, iTALK; PMID 32196115]
CDK5 (Cyclin-dependent kinase 5) activates ERBB3 [HPRD, PhosphoPoint, PhosphoSite, SIGNOR, iPTMnet; PMID 12824184]
EGF (Pro-epidermal growth factor) acts on ERBB3 [CellCall, CellTalkDB, Cellinker, EMBRACE, Fantom5, HPRD, ICELLNET, Ramilowski2015, STRING, connectomeDB2020, iTALK; PMID 12093292]
EPN1 (Epsin-1) acts on ERBB3 [Cellinker, Wang; PMID 26975582]
FGFR1 (Fibroblast growth factor receptor 1) acts on ERBB3 [DOMINO, PhosphoPoint, SPIKE; PMID 16273093]
IFNAR1 (Interferon alpha/beta receptor 1) acts on ERBB3 [Cellinker; PMID 14647451]
IFNAR2 (Interferon alpha/beta receptor 2) acts on ERBB3 [Cellinker; PMID 14647452]
IL6ST (Interleukin-6 receptor subunit beta) acts on ERBB3 [Cellinker, HPRD; PMID 11821958]
ITGA6 (Integrin alpha-6) acts on ERBB3 [Cellinker; PMID 20695903]
ITGB4 (Integrin beta-4) acts on ERBB3 [Cellinker; PMID 20695903]
L1CAM (Neural cell adhesion molecule L1) acts on ERBB3 [CellTalkDB, Fantom5, ICELLNET, Ramilowski2015, STRING, connectomeDB2020, iTALK; PMID 22815787]
MET (Hepatocyte growth factor receptor) activates ERBB3 [Cellinker, KEGG; PMID 28536399]
NEDD4 (E3 ubiquitin-protein ligase NEDD4) inhibits ERBB3 [BioGRID, Wang; PMID 27793840]
NRG3 (Pro-neuregulin-3, membrane-bound isoform) acts on ERBB3 [CellTalkDB, cellsignal.com; PMID 9772300]
PLA2G2A (Phospholipase A2, membrane associated) acts on ERBB3 [Cellinker; PMID 28440478]
S100A4 (Protein S100-A4) acts on ERBB3 [Cellinker; PMID 30083275]
TGFA (Protransforming growth factor alpha) acts on ERBB3 [CellCall, CellTalkDB, EMBRACE, Fantom5, STRING, iTALK; PMID 32196115]
Signalling regulators without a cited paper, each activates ERBB3: ESR2, GDF15, PRKACA [Wang]; GLYR1, SLC48A1 [KEGG]
Signalling regulators without a cited paper, each inhibits ERBB3: ITCH, MDM2, NEDD4L, SMURF1, SMURF2, SPARC, TRAF6, WWP1 [Wang]
AR (Androgen receptor) induces transcription of ERBB3 [ExTRI, IntAct, TRRUST, DoRothEA confidence A; PMID 20587519, 21741601]
TFAP2A (Transcription factor AP-2-alpha) induces transcription of ERBB3 [ENCODE-distal, ExTRI, GEREDB, GOA; PMID 11278550, 18358466]
TFAP2C (Transcription factor AP-2 gamma) induces transcription of ERBB3 [ARACNe-GTEx, ENCODE-distal, ExTRI, GEREDB, GOA, PAZAR, DoRothEA confidence D; PMID 11278550, 11859873]
FOXP3 (Forkhead box protein P3) regulates transcription of ERBB3 [HTRIdb; PMID 20554955]
HIF1A (Hypoxia-inducible factor 1-alpha) regulates transcription of ERBB3 [HTRIdb; PMID 19828020]
TWIST1 (Twist-related protein 1) represses transcription of ERBB3 [TRRUST, DoRothEA confidence D; PMID 19051271]
TWIST2 (Twist-related protein 2) represses transcription of ERBB3 [SIGNOR, TRRUST, DoRothEA confidence D; PMID 19051271]
YBX1 (Y-box-binding protein 1) induces transcription of ERBB3 [TRRUST, DoRothEA confidence D; PMID 19648825]
Transcription factors without a cited paper, each regulates transcription of ERBB3: FOXA1 [ARACNe-GTEx, ENCODE-distal, IntAct, PAZAR, DoRothEA confidence A]
hsa-miR-205-5p targets the mRNA of ERBB3 [miR2Disease, miRTarBase, miRecords; PMID 19238171, 19276373, 20065103, 20864407, 23519125]
hsa-miR-125a targets the mRNA of ERBB3 [miR2Disease, miRTarBase, miRecords; PMID 17110380, 20864407, 23519125]
hsa-miR-125b targets the mRNA of ERBB3 [miR2Disease, miRTarBase, miRecords; PMID 17110380, 23146892, 23519125]
hsa-miR-17-5p targets the mRNA of ERBB3 [miRTarBase; PMID 32206115]
hsa-miR-199a-5p targets the mRNA of ERBB3 [miRTarBase; PMID 23146892]
hsa-miR-20;hsa-miR-20a targets the mRNA of ERBB3 [miRTarBase; PMID 32206115]
hsa-miR-22-3p targets the mRNA of ERBB3 [miRTarBase; PMID 22484852]
hsa-miR-3928-3p targets the mRNA of ERBB3 [ncRDeathDB; PMID 24854843]
hsa-miR-3928-5p targets the mRNA of ERBB3 [ncRDeathDB; PMID 24854843]
Small molecules without a cited paper, each acts on ERBB3: 10184653, 11511120, 11707110, 123631, 148124, 176870, 208908, 3081361 [CancerDrugsDB]
Phosphorylation at Thr873 by CDK5 [HPRD, KEA, SIGNOR; PMID 12824184]
Phosphorylation at Ser1123 by CDK5 [HPRD, KEA, SIGNOR; PMID 12824184]
Phosphorylation at Tyr1276 by EGFR [SIGNOR; PMID 7929151]
Phosphorylation at Tyr1289 by EGFR [SIGNOR; PMID 7929151]
Binding partners, no direction known: ERBB3 [DIP, HINT, HPRD, Lit-BM-17; PMID 20007378, 12154198, 20351256, 21575594, 25315821, 26460020, 34196609, 8665853, 8816440, 23436906, 24189400]

Intercellular roles and location: adhesion, cell adhesion, cell surface, cell surface ligand, extracellular, intracellular, ligand regulator, plasma membrane, plasma membrane transmembrane, receptor, secreted, transmembrane, transmembrane predicted
NetPath pathways: Epidermal growth factor receptor (EGFR); Interleukin-6 (IL-6); Oncostatin-M (OSM); Tumor necrosis factor (TNF) alpha
SignaLink pathways: Receptor tyrosine kinase